MNXR150900: reaction in the MetaNetX namespace

Reaction: Lolitrem B + 3 NADP(+) + 4 H2O = 20,21-Diprenylterpendole C + 3 H(+) + 3 O2 + 3 NADPH
Mass and charge balanced.
EC numbers: 1.14.13.-

The same reaction in each source database:
- KEGG R10694: 20,21-Diprenylterpendole C + 3 Oxygen + 3 NADPH + 3 H+ <=> Lolitrem B + 3 NADP+ + 4 H2O
- ModelSEED rxn40435: 3 NADPH + 3 O2 + 3 H+ + 20,21-Diprenylterpendole C = 4 H2O + 3 NADP + Lolitrem B
